# LRCH4
Organism: Homo sapiens
Protein name: Leucine-rich repeat and calponin homology domain-containing protein 4

Receptors in cell-cell communication lists:
1. CADM3 (Cell adhesion molecule 3): listed by NicheNet v2